Pathway figure: Roles of Platelets and the Signal Transductions Identified as the Major Cascades in Hepatocyte Proliferation
Paper: Regulation of Signal Transduction and Role of Platelets in Liver Regeneration. Takeshi Nowatari, et al. Int J Hepatol. 2012;2012:542479. PMC3395153, F1
Automatic matches of the figure's words to Homo sapiens gene names (unchecked): IL6, HGF, IGF1, TGFA, STAT3, MTOR
Automatic matches of the figure's words to Mus musculus gene names (unchecked): Il6, Hgf, Tgfa, Stat3, Mtor

Caption: The Roles of Platelets and the Signal Transductions Identified as the Major Cascades in Hepatocyte Proliferation. After liver injury, Kupffer cells can play a crucial role in the accumulation of platelets in the liver sinusoids and the production of cytokines, such as, interleukin-6 (IL-6) and tumor necrosis factor alpha (TNFα). Moreover, Kupffer cells induce the translocation of platelets into the space of Disse and the direct contact between platelets and hepatocytes, which trigger the release of growth factors, such as, hepatocyte growth factor (HGF) and insulin-like growth factor (IGF)-1, which are necessary for hepatocyte proliferation. Platelets also have direct contact with liver sinusoidal endothelial cells (LSECs), which trigger the release of sphingosine 1-phosphate (S1P). S1P induces the secretion of IL-6 from LSECs, which promotes hepatocyte proliferation. During hepatocyte proliferation, IL-6 binding induces both the dimerization and the phosphorylation of gp130 and promotes the docking site of signal transducer and activator of transcription 3 (STAT3). STAT3 is then phosphorylated and translocated to the nucleus. Phosphatidyl inositol 3-kinase (PI3K)/Akt signaling pathway is essential for the platelet-induced hepatocyte proliferation and is activated via the receptor tyrosine kinases through the stimulation of HGF, IGF, IL-6, and many other signaling molecules. Phosphorylated Akt activates glycogen synthase kinase 3β (GSK3β), which induces DNA synthesis and cellular mitosis in hepatocytes. Other downstream Akt factors including mTOR and p70S6K also play critical roles in regulating the growth of hepatocytes. Mitogen-activated protein kinase (MAPK)/extracellular signal-regulated protein kinase (ERK) signaling pathway is also immediately activated after hepatectomy and thereafter phosphorylated ERK translocates to the nucleus. TNFα/nuclear factor κB (NFκB) signaling pathway is activated via the TNF receptor 1 (TNFR1). NFκB is a heterodimer composed of two subunits, p65 and p50, with inactivated by inhibitor of NFκB (IκB). After stimulation with TNFα, NFκB is activated by the removal of IκB from its p65 subunit, followed by the migration to the cell nucleus.
